A KEGG ortholog group

Functional classification
- KEGG Orthology (KO) > Brite Hierarchies > Protein families: genetic information processing > Transcription factors
- KEGG Orthology (KO) > Brite Hierarchies > Protein families: genetic information processing > Chromosome and associated proteins
- Transcription factors > Prokaryotic type > Helix-turn-helix > TetR/AcrR family
- Chromosome and associated proteins > Prokaryotic type > Chromosome partitioning proteins > Inhibitors of FtsZ assembly

The ortholog described above: TetR/AcrR family transcriptional regulator
KEGG ortholog K05501
Symbol: slmA, ttk

Genes in model organisms
- Escherichia coli K-12 MG1655: slmA

Cross-references
- COG: COG1309

References
- Bernhardt TG and de Boer PA. SlmA, a nucleoid-associated, FtsZ binding protein required for blocking septal ring assembly over Chromosomes in E. coli. Mol Cell 18:555-64 (2005) doi:10.1016/j.molcel.2005.04.012
- Tonthat NK et al. Molecular mechanism by which the nucleoid occlusion factor, SlmA, keeps cytokinesis in check. EMBO J 30:154-64 (2011) doi:10.1038/emboj.2010.288
